Phosphatidic acid phosphohydrolase 1 (PAH1, YMR165C, UniProt P32567); also called PAP1, Protein SMP2

Organism: Saccharomyces cerevisiae S288C
EC: 3.1.3.4
General function: vacuole fusion, non-autophagic
Specific function: Mg(2+)-dependent phosphatidate (PA) phosphatase which catalyzes the dephosphorylation of PA to yield diacylglycerol. Required for de novo lipid synthesis and formation of lipid droplets. Controles transcription of phospholipid biosynthetic genes and nuclear structure by regulating the amount of membrane present at the nuclear envelope. Involved in plasmid maintenance, in respiration and in cell proliferation.

Reactions:
PA(16:0/16:0) + water => DG(16:0/16:0/0:0) + phosphate
PA(10:0/10:0) + water => DG(10:0/10:0/0:0) + phosphate
PA(10:0/12:0) + water => DG(10:0/12:0/0:0) + phosphate
PA(10:0/14:0) + water => DG(10:0/14:0/0:0) + phosphate
PA(10:0/14:1(9Z)) + water => DG(10:0/14:1(9Z)/0:0) + phosphate

Pathways:
Glycerophospholipid metabolism (PW002493); Triacylglycerol metabolism (PW002695); Triacylglycerol metabolism TG(10:0/10:0/10:0) (PW007514); Triacylglycerol metabolism TG(10:0/10:0/12:0) (PW007575); Triacylglycerol metabolism TG(10:0/10:0/14:0) (PW007576); Glycerophospholipid metabolism (ec00564)

Metabolites:
water; phosphate; DG(16:0/16:0/0:0); PA(16:0/16:0); DG(14:0/14:0/0:0)

Gene Ontology:
Function: phosphatidate phosphatase activity; transcription coactivator activity; transcription regulatory region DNA binding; aerobic respiration; fatty acid catabolic process; lipid particle organization; phospholipid biosynthetic process; plasmid maintenance; endoplasmic reticulum membrane; triglyceride biosynthetic process; cytosol; vacuole fusion, non-autophagic; positive regulation of transcription from RNA polymerase II promoter; transcription, DNA-templated; nuclear membrane; lipid particle; extrinsic component of membrane; vacuole